Protoheme biosynthesis in Streptococcus pneumoniae (strain Hungary19A-6)

Class: Porphyrin-containing compound metabolism

Member: Coproporphyrin III ferrochelatase, gene cpfC (SPH_1111), UniProt B1IBG8, EC 4.99.1.9
  coproporphyrin III + Fe(2+) => Fe-coproporphyrin III + 2 H(+) [RHEA:49572]
  Location: Cytoplasm
  Function: Involved in coproporphyrin-dependent heme b biosynthesis. Catalyzes the insertion of ferrous iron into coproporphyrin III to form Fe-coproporphyrin III.
  Evidence for the pathway: by sequence model
